PTK7
Organism: Homo sapiens
Protein name: Inactive tyrosine-protein kinase 7

Receptors in cell-cell communication lists:
ADGRD1 (Adhesion G protein-coupled receptor D1): listed by ConnectomeDB2025; PMID 37354459
FGFR1 (Fibroblast growth factor receptor 1): listed by Cellinker (via LIANA)